# disease resistance protein RRS1
KEGG ortholog K16225
Symbol: RRS1

[Pathways]
  Plant-pathogen interaction (map04626)

[Genes in model organisms]
  Arabidopsis thaliana (thale cress): RRS1

[References]
  Deslandes L et al. Resistance to Ralstonia solanacearum in Arabidopsis thaliana is conferred by the recessive RRS1-R gene, a member of a novel family of resistance genes. Proc Natl Acad Sci U S A 99:2404-9 (2002) PMID:11842188
  Heidrich K et al. Arabidopsis TNL-WRKY domain receptor RRS1 contributes to temperature-conditioned RPS4 auto-immunity. Front Plant Sci 4:403 (2013) PMID:24146667
